AidB regulon
Escherichia coli K-12 MG1655, RegulonDB 14.5

AidB is a multifunctional protein that forms part of E.coli's adaptive response to alkylating agents as defined by the ada regulon. The biological role of AidB is not clear - the purified protein has low levels of isovaleryl-CoA dehydrogenase activity, displays DNA binding activity and can negatively regulate its own expression in vivo. Apo AidB has a high affinity for flavin adenine dinucleotide (FAD), which helps with the assembly of the AidB tetramer AidB was overexpressed, purified, and found to contain a FAD cofactor in stoichiometric quantities. The purified protein has a very low level of isovaleryl-CoA dehydrogenase activity and binds double-stranded DNA with a preference for methylated and/or relaxed DNA. In in vitro binding experiments AidB shows preferential binding to a DNA region that includes the upstream sequence and -35 box of its own promoter .

Encoded by: aidB
Also called: AidB; isovaleryl-CoA dehydrogenase and DNA-binding transcriptional repressor
Active forms: isovaleryl-CoA dehydrogenase and DNA-binding transcriptional repressor
Regulator type: transcription factor
Targets: 1 genes (0 activated, 1 repressed, 0 both)
Sequences: binding site in capitals, flanks in lower case

Regulated transcription units and genes:
- aidB (promoter aidBp1, sigma70): aidB, isovaleryl-CoA dehydrogenase and DNA-binding transcriptional repressor
    repressor, site ttacattgctGGATAAGAATGTTTTAGCAATCTCTTtctgtcatga at -48.0 from the transcription start; strong evidence (binding of purified proteins; gene expression analysis). PMID 20889740
- aidB (promoter aidBp2, sigma38): aidB, isovaleryl-CoA dehydrogenase and DNA-binding transcriptional repressor
    repressor, site ttacattgctGGATAAGAATGTTTTAGCAATCTCTTtctgtcatga at -48.0 from the transcription start; strong evidence (binding of purified proteins; gene expression analysis). PMID 20889740
